TCOF1 (Homo sapiens): relations recorded in Comparative Toxicogenomics Database
This database curates links between chemicals and genes. Its gene-to-gene pairs are inferred by rule, often only because both genes are linked to the same chemical, so the cited papers may not show a direct effect.

TCOF1 has its expression controlled by FGF2 [PMID 37664457]; PIK3CA [PMID 20453058].
TCOF1 has its state changed by OGA.
TCOF1 is affected by 17beta-estradiol [PMID 23019147, 31614463]; 4,4'-sulfonyldiphenol [PMID 34186270]; Aflatoxin B2 alpha [PMID 30157460]; Arsenic [PMID 25304211]; Bisphenol B [PMID 34186270]; Copper [PMID 20971185]; FR900359 [PMID 37730182]; acrolein [PMID 32699268, 32845096]; all-trans-retinoic acid [PMID 16249480, 23724009]; alpha-pinene [PMID 32699268]; aristolochic acid A [PMID 33212167]; benzo[a]pyrene [PMID 22228805, 27901495, 30157460, 32234424]; bisphenol A [PMID 29275510, 31601247, 33376534, 34186270, 37567409]; caffeine [PMID 35688186]; calcitriol [PMID 21592394]; cannabidiol [PMID 34122009]; coumarin [PMID 35688186]; cyclosporin A [PMID 25562108]; dicrotophos [PMID 28302478]; disodium selenite [PMID 18175754]; enzyme inhibitor [PMID 23301498]; gemcitabine [PMID 17039268]; hexadecanoic acid [PMID 28073184]; ivermectin [PMID 32959892]; menadione [PMID 20044591].
TCOF1 is affected by methylmercury chloride [PMID 28001369]; ozone [PMID 32699268, 32845096]; potassium chromate [PMID 22714537]; quercetin [PMID 35688186]; ribonucleotide; sodium arsenite [PMID 34032870]; testosterone [PMID 21592394]; testosterone enanthate [PMID 17440010]; valproic acid [PMID 23179753]; volatile organic compound [PMID 32699268].